KRTAP10-12 (Homo sapiens): relations recorded in Comparative Toxicogenomics Database
Gene-to-gene relations here were derived automatically, often by joining two papers through a shared chemical. They need not mean that one gene acts on the other.

KRTAP10-12 is affected by CGP 52608 [PMID 28238834]; Resveratrol [PMID 23557933]; benzo[a]pyrene [PMID 27901495]; valproic acid [PMID 29154799].
KRTAP10-12 is in a complex with RORA.